AMP biosynthesis via salvage pathway in Flavobacterium johnsoniae (strain ATCC 17061 / DSM 2064 / JCM 8514 / BCRC 14874 / CCUG 350202 / NBRC 14942 / NCIMB 11054 / UW101) (Cytophaga johnsonae)

Class: Purine metabolism

Sub-pathway: AMP from ADP
Step 1 of 1: Adenylate kinase, gene adk (Fjoh_0420), UniProt A5FMV7, EC 2.7.4.3
  AMP + ATP = 2 ADP [RHEA:12973]
  Location: Cytoplasm
  Function: Catalyzes the reversible transfer of the terminal phosphate group between ATP and AMP. Plays an important role in cellular energy homeostasis and in adenine nucleotide metabolism.
  Evidence for the pathway: by sequence model

Sub-pathway: AMP from adenine
Step 1 of 1: Adenine phosphoribosyltransferase, gene apt (Fjoh_2974), UniProt A5FFL9, EC 2.4.2.7
  AMP + diphosphate = 5-phospho-alpha-D-ribose 1-diphosphate + adenine [RHEA:16609]
  Location: Cytoplasm
  Function: Catalyzes a salvage reaction resulting in the formation of AMP, that is energically less costly than de novo synthesis.
  Evidence for the pathway: by sequence model
